Organism: Homo sapiens
Type: enzyme
EC: 2.7.1.82
Location: Cytoplasm
General function: Cell wall/membrane/envelope biogenesis
Specific function: Highly specific for ethanolamine phosphorylation. May be a rate-controlling step in phosphatidylethanolamine biosynthesis.
Domains: Choline_kinase (PF01633)

Reactions
reaction R01468 (experimental data)

Pathways
Glycerophospholipid metabolism (map00564); phosphatidylethanolamine biosynthesis

Associated metabolites
Ethanolamine; O-Phosphoethanolamine; Adenosine triphosphate; ADP

Gene Ontology
Biological process: small molecule metabolic process; phosphatidylethanolamine biosynthetic process
Cellular component: cytosol
Molecular function: ethanolamine kinase activity; ATP binding

References
PMID 15489334, PMID 19608861, PMID 11044454

Protein: Ethanolamine kinase 1 (gene ETNK1, UniProt Q9HBU6, HMDBP00856, locus 12p12.1); also called EKI 1